Type: synthetic organic

Targets:
- NOP receptor [OPRL1] (agonist; pEC50 7.1; human; PMID 20006596)
- NOP receptor [OPRL1] (agonist; pKi 8.3; human; PMID 20006596)

Ligand: SCH486757